MNXR200262: reaction in the MetaNetX namespace

Reaction: [CorK polyketide synthase] intermediate V = [CorK polyketide synthase] intermediate VI + H2O
Mass and charge balanced.
EC numbers: 4.2.1.ca

The same reaction in each source database:
- MetaCyc RXN-23756: [CorK polyketide synthase] intermediate V => [CorK polyketide synthase] intermediate VI + H2O
